PCM1: pathway-derived functional interactions
Reactome functional interaction network. Organism: Homo sapiens.

PCM1 acts on [catalysis] RAB8A.
PCM1 is acted on by [activation] SEPTIN2.
PCM1 is acted on by [catalysis, same complex, shared input] PLK1.
PCM1 is functionally linked, without direction, to [same complex, shared input] AHI1, AJUBA, B9D1, B9D2, BORA, C2CD3, CC2D2A, CEP164, CEP83, CEP89, FBF1, HMMR, MARK4, MKS1, MZT1, MZT2A, MZT2B, NEDD1, NME7, NPHP1, NPHP4, NUMA1, RAB11A, RAB3IP, RPGRIP1L, SCLT1, TCTN1, TCTN2, TCTN3, TMEM216, TMEM67, TPX2, TTBK2, TUBG1, TUBG2, TUBGCP2, TUBGCP3, TUBGCP4, TUBGCP5, TUBGCP6.
PCM1 is functionally linked, without direction, to [same complex] ACTR1A, AKAP9, ALMS1, AURKA, CCP110, CDK1, CDK5RAP2, CEP131, CEP135, CEP152, CEP162, CEP192, CEP250, CEP290, CEP41, CEP43, CEP57, CEP63, CEP70, CEP72, CEP76, CEP78, CEP97, CETN2, CKAP5, CLASP1, CNTRL, CPAP, CSNK1D, CSNK1E, DCTN1, DCTN2, DCTN3, DYNC1H1, DYNC1I2, DYNLL1, HAUS1, HAUS2, HAUS3, HAUS4, HAUS5, HAUS6, HAUS7, HAUS8, HSP90AA1, IQCB1, KIF24, MAPRE1, NDE1, NEK2, NINL, ODF2, OFD1, PAFAH1B1, PCNT, PLK4, PPP2R1A, PRKACA, PRKAR2B, SDCCAG8, SFI1, SSNA1, TUBA1A, TUBA4A, TUBB, TUBB4A, TUBB4B, YWHAE, YWHAG.